Mammary carcinoma
Organism: Homo sapiens
Source: UniProt tissue, tissue

Members (3):
- CYP4Z2P, NBPF12, PTPRK